MNXR197716: Leukotriene-C4 Synthase

Reaction: leukotriene C4 = leukotriene A4 + glutathione
Mass and charge balanced.
Compounds:
- leukotriene C4 (MNXM1371560; chebi:57973), C30H45N3O9S, charge -2, SMILES CCCCC/C=C\C/C=C\C=C\C=C\[C@@H](SC[C@H](NC(=O)CC[C@H]([NH3+])C(=O)[O-])C(=O)NCC(=O)[O-])[C@@H](O)CCCC(=O)[O-]
- leukotriene A4 (MNXM1371766; chebi:57463), C20H29O3, charge -1, SMILES CCCCC/C=C\C/C=C\C=C\C=C\[C@@H]1O[C@H]1CCCC(=O)[O-]
- glutathione (MNXM490899; chebi:57925), C10H16N3O6S, charge -1, SMILES [NH3+][C@@H](CCC(=O)N[C@@H](CS)C(=O)NCC(=O)[O-])C(=O)[O-]
EC numbers: 4.4.1.20 (leukotriene-C4 synthase)

The same reaction in each source database:
- BiGG HMR_1081 (Leukotriene-C4 Synthase): Leukotriene C4 ER = Reduced glutathione + Leukotriene A4 cytosol
- BiGG LTC4Sr (Leukotriene C4 synthase): Leukotriene C4 ER = Reduced glutathione + Leukotriene A4 cytosol
- KEGG R03059 ((7E,9E,11Z,14Z)-(5S,6S)-5,6-epoxyicosa-7,9,11,14-tetraenoate:glutathione leukotriene-transferase (epoxide-ring-opening)): Leukotriene A4 + Glutathione <=> Leukotriene C4
- Rhea 17617: leukotriene C4 = leukotriene A4 + glutathione
- SABIO-RK 8569: Reduced glutathione + Leukotriene A4 = Leukotriene C4
- ModelSEED rxn02194 ((7E,9E,11Z,14Z)-(5S,6S)-5,6-Epoxyicosa-7,9,11,14-tetraenoate:glutathione leukotriene-transferase (epoxide-ring-opening); (7E,9E,11Z,14Z)-(5S,6R)-5,6-epoxyicosa-7,9,11,14-tetraenoate:glutathione leukotriene-transferase (epoxide-ring-opening); (7E,9E,11Z,14Z)-(5S,6R)-6-(glutathion-S-yl)-5-hydroxyicosa-7,9,11,14-tetraenoate glutathione-lyase (epoxide-forming); (7E,9E,11Z,14Z)-(5S,6S)-5,6-Epoxyicosa-7,9,11,14-; (epoxide-ring-opening); LTC4 synthase; LTC4 synthetase; R03059; leukotriene A4:glutathione S-leukotrienyltransferase; leukotriene C4 synthetase; leukotriene-C4 glutathione-lyase (leukotriene-A4-forming); leukotriene-C4 synthase; tetraenoate:glutathione leukotriene-transferase): GSH + LTA4 = Leukotriene C4
- VMH HMR_1081: leukotriene A4(1-) + Reduced glutathione => leukotriene C4(2-)
- VMH LTC4Sr: Reduced glutathione + leukotriene A4(1-) => leukotriene C4(2-)
